Caption: The biallelic loss of FH leads to the truncation of the TCA cycle and the subsequent accumulation of fumarate (highlighted in orange). The combined disruption of the TCA cycle and the inhibition of Succinate Dehydrogenase (also known as Complex II of the respiratory chain) by fumarate significantly reduce mitochondrial respiration. To compensate for the loss of mitochondrial function, FH-deficient cells engage in a complex biochemical rewiring. First, FH-deficient cells shift towards aerobic glycolysis reducing the oxidation of glucose in the mitochondria (lilac arrows). Part of carbons from glucose are diverted toward the pentose phosphate pathway (PPP) to maintain redox homeostasis (lilac arrow). Furthermore, to maintain the remaining TCA cycle activity and sufficient NADH generation, FH-deficient cells increase glutamine oxidation (red arrows). Glutamine-derived carbons are further metabolized to fumarate and, via the haem pathway, to biliverdin and bilirubin, which is secreted in the medium, or are used to generate lipogenic acetyl-CoA via reductive carboxylation (yellow arrows). FH-deficient cells also activate multiple strategies to buffer the potentially toxic accumulation of fumarate. For instance, fumarate permeates the various intracellular compartments, including the nucleus, and can be released in the extracellular milieu. Fumarate accumulation leads to the aberrant production of argininosuccinate via the reversal of the urea cycle enzyme argininosuccinate lyase (ASL) (turquoise arrows). Of note, FH-deficient cells require constant supply of exogenous arginine to maintain this buffering system active and die when arginine is depleted. Finally, fumarate leads to the accumulation of adenylosuccinate, likely via the reversal of adenylosuccinate lyase (ADSL) within the purine nucleotide cycle (PNC). AMP= adenosine monophosphate; CI-V=Electron transport chain Complex I-V; PDH: pyruvate dehydrogenase; GLUT1=glucose transporter 1; HMOX1=haem oxygenase 1; IMP= inosine monophosphate.
Paper: Fumarate hydratase in cancer: a multifaceted tumour suppressor. Christina Schmidt, et al. Semin Cell Dev Biol. ;98:15-25. PMC6974395, Figure 2
Pathway figure: Fumarate hydratase in cancer: a multifaceted tumour suppressor
